OR10H5 (Homo sapiens): relations recorded in Comparative Toxicogenomics Database
Gene-to-gene relations here were derived automatically, often by joining two papers through a shared chemical. They need not mean that one gene acts on the other.

OR10H5 is affected by CGP 52608 [PMID 28238834]; Resveratrol [PMID 23557933]; benzo[a]pyrene [PMID 27901495]; bisphenol A [PMID 31601247].
OR10H5 is in a complex with RORA.